MNXR106742: N-acetyl-beta-alanine amidohydrolase

Reaction: beta-alanine + acetate = N-acetyl-beta-alanine + H2O
Mass and charge balanced.
EC numbers: 3.5.1.21 (N-acetyl-beta-alanine deacetylase)

The same reaction in each source database:
- KEGG R00909 (N-acetyl-beta-alanine amidohydrolase): N-Acetyl-beta-alanine + H2O <=> Acetate + beta-Alanine
- MetaCyc N-ACETYL-BETA-ALANINE-DEACETYLASE-RXN: N-acetyl-beta-alanine + H2O => beta-alanine + acetate
- Rhea 23212: N-acetyl-beta-alanine + H2O = beta-alanine + acetate
- ModelSEED rxn00658 (N-Acetyl-beta-alanine amidohydrolase; N-acetyl-beta-alanine amidohydrolase; N-acetyl-beta-alanine deacetylase; R00909): H2O + N-Acetyl-beta-alanine = Acetate + beta-Alanine
